DMD (Homo sapiens): relations recorded in Comparative Toxicogenomics Database
This database curates links between chemicals and genes. Its gene-to-gene pairs are inferred by rule, often only because both genes are linked to the same chemical, so the cited papers may not show a direct effect.

DMD has its expression controlled by ESR2 [PMID 20884965].
DMD has its state changed by ABCB1 [PMID 25728017, 28903495]; ALAD [PMID 16341691, 19515364, 20510440, 28903495, 30025905, 30081045]; ALDH2 [PMID 28212632, 28903495]; AQP7 [PMID 11972053, 32406909]; AQP9 [PMID 11972053, 19341753, 32406909]; AS3MT [PMID 28537708, 32406909]; BACH1 [PMID 28903495, 36096218]; CTSL [PMID 23968587, 32406909]; GCLM [PMID 25728017, 28903495]; GSTO1 [PMID 16930657, 32406909]; GSTT1 [PMID 25728017, 28903495]; HECTD4 [PMID 28212632, 28903495]; MOCOS [PMID 23259153, 29935280]; MT2A [PMID 22005883, 28903495]; MYL2 [PMID 28212632, 28903495]; PNP [PMID 12928150, 19248796, 32406909]; SLC11A2 [PMID 25483413, 28903495]; SLC4A7 [PMID 17687451, 28903495]; SLCO1B1 [PMID 16479312, 32406909]; STIM1 [PMID 1309948, 2457808, 2844759, 5961668, 6218823, 8107964 and 52 more]; TRPC1 [PMID 1309948, 2457808, 2844759, 5961668, 6218823, 8107964 and 52 more]; VDR [PMID 19515364, 20692022, 23433214, 28903495].
DMD is affected by (-)-demecolcine [PMID 23649840]; 17beta-estradiol [PMID 20660070]; 4,4'-sulfonyldiphenol [PMID 31601247]; CGP 52608 [PMID 28238834]; FR900359 [PMID 37730182]; S-(1,2-dichlorovinyl)-L-cysteine [PMID 35811015]; Vincristine [PMID 23649840]; acrylamide [PMID 32763439]; aflatoxin B1 [PMID 27153756, 30157460]; all-trans-retinoic acid [PMID 23724009]; aristolochic acid A [PMID 33212167]; arsenite(3-) [PMID 23974009, 32406909]; benzo[a]pyrene [PMID 22316170, 27901495, 30157460]; benzo[a]pyrene diol epoxide I [PMID 19150397, 26238291]; bis(2-ethylhexyl) phthalate [PMID 31163220]; bisphenol A [PMID 31601247]; cadmium atom [PMID 35301059]; caffeine [PMID 35688186]; copper(II) chloride [PMID 17211630]; coumarin [PMID 35688186]; cyclosporin A [PMID 20106945]; daunorubicin [PMID 26537877, 28940058]; dinophysistoxin 1 [PMID 28939011]; doxorubicin [PMID 26537877, 28940058, 29803840]; etoposide [PMID 29397400].
DMD is affected by formaldehyde [PMID 23649840]; fulvestrant [PMID 31601247]; geldanamycin [PMID 26705709]; genistein [PMID 20884965]; hydrogen peroxide [PMID 21179406]; lead(0) [PMID 28903495]; mitoxantrone [PMID 26537877, 28940058]; nickel atom [PMID 25583101]; paracetamol [PMID 21420995]; progesterone [PMID 20660070]; propanal [PMID 26079696]; silicon dioxide [PMID 25895662]; silver molecular entity [PMID 29703973]; sodium arsenite [PMID 33939924]; tioguanine [PMID 23259153]; trichostatin A [PMID 24935251]; valproic acid [PMID 23179753, 24383497, 24935251, 27188386, 28001369]; vorinostat [PMID 27188386].
DMD is in a complex with CAPRIN1; G3BP1; RORA.